MNXR144548: TECA1S45

Reaction: UDP-N-acetyl-alpha-D-mannosamine + UDP-N-acetyl-alpha-D-glucosamine + 45 CDP-glycerol = UDP + 45 CMP + UMP + gtca1-45_BS
Not balanced or not checked.
Compounds:
- UDP-N-acetyl-alpha-D-mannosamine (MNXM1101258; chebi:68623), C17H25N3O17P2, charge -2, SMILES CC(=O)N[C@@H]1[C@@H](OP(=O)([O-])OP(=O)([O-])OC[C@H]2O[C@@H](N3C=CC(=O)NC3=O)[C@H](O)[C@@H]2O)O[C@H](CO)[C@@H](O)[C@@H]1O
- UDP-N-acetyl-alpha-D-glucosamine (MNXM1104529; chebi:57705), C17H25N3O17P2, charge -2, SMILES CC(=O)N[C@H]1[C@@H](OP(=O)([O-])OP(=O)([O-])OC[C@H]2O[C@@H](N3C=CC(=O)NC3=O)[C@H](O)[C@@H]2O)O[C@H](CO)[C@@H](O)[C@@H]1O
- CDP-glycerol (MNXM740148; chebi:58311), C12H19N3O13P2, charge -2, SMILES NC1=NC(=O)N([C@@H]2O[C@H](COP(=O)([O-])OP(=O)([O-])OC[C@H](O)CO)[C@@H](O)[C@H]2O)C=C1
- UDP (MNXM1102128; chebi:58223), C9H11N2O12P2, charge -3, SMILES O=C1C=CN([C@@H]2O[C@H](COP(=O)([O-])OP(=O)([O-])[O-])[C@@H](O)[C@H]2O)C(=O)N1
- CMP (MNXM1103302; chebi:60377), C9H12N3O8P, charge -2, SMILES NC1=NC(=O)N([C@@H]2O[C@H](COP(=O)([O-])[O-])[C@@H](O)[C@H]2O)C=C1
- UMP (MNXM1104823; chebi:57865), C9H11N2O9P, charge -2, SMILES O=C1C=CN([C@@H]2O[C@H](COP(=O)([O-])[O-])[C@@H](O)[C@H]2O)C(=O)N1
- gtca1-45_BS (MNXM18273; seedM:cpd11442)

The same reaction in each source database:
- ModelSEED rxn05260 (TECA1S45; glycerol teichoic acid (n=45), unlinked, unsubstituted): UDP-N-acetylglucosamine + 45 CDPglycerol + UDP-N-acetyl-D-mannosamine = UDP + 45 CMP + 46 H+ + UMP + gtca1-45_BS
